Pathway: GDP-L-fucose biosynthesis via de novo pathway
Organism: Drosophila melanogaster (Fruit fly)

Class: Nucleotide-sugar biosynthesis

Sub-pathway: GDP-L-fucose from GDP-alpha-D-mannose
Step 1 of 2: GDP-mannose 4,6-dehydratase, gene Gmd, UniProt Q9VMW9, EC 4.2.1.47
  GDP-alpha-D-mannose => GDP-4-dehydro-alpha-D-rhamnose + H2O [RHEA:23820] PMID:16650000
  Cofactors: NADP(+)
  Evidence for the pathway: experimental (PMID:16650000)
Step 2 of 2: Probable GDP-L-fucose synthase, gene Gmer, UniProt Q9W1X8, EC 1.1.1.271
  GDP-4-dehydro-alpha-D-rhamnose + NADPH + H(+) => GDP-beta-L-fucose + NADP(+) [RHEA:18885] PMID:16650000
  Function: Catalyzes the two-step NADP-dependent conversion of GDP-4-dehydro-6-deoxy-D-mannose to GDP-fucose, involving an epimerase and a reductase reaction.
